SNHG7 (Homo sapiens): relations recorded in Comparative Toxicogenomics Database
Pathway Commons computed the links between genes from records about chemicals. Many just mean that two genes share a chemical or a treatment in the cited papers.

SNHG7 has its expression controlled by INS [PMID 28628672].
SNHG7 is affected by (-)-demecolcine [PMID 23649840]; 17beta-estradiol [PMID 23019147, 31614463]; 3-isobutyl-1-methyl-7H-xanthine [PMID 28628672]; DDT [PMID 25014179]; Enterolactone [PMID 19167446]; N-methyl-4-phenylpyridinium [PMID 24810058]; Resveratrol [PMID 19167446]; S-(1,2-dichlorovinyl)-L-cysteine [PMID 33725128]; Vincristine [PMID 23649840]; aflatoxin B1 [PMID 22100608]; aristolochic acid A [PMID 33212167]; bisphenol A [PMID 28628672]; bisphenol F [PMID 31601247]; butan-1-ol [PMID 29432896]; copper(II) sulfate [PMID 19549813]; coumestrol [PMID 19167446]; dexamethasone [PMID 28628672]; ethanol [PMID 29432896]; formaldehyde [PMID 20655997]; gold molecular entity [PMID 34973136]; indometacin [PMID 28628672]; polychlorobiphenyl [PMID 21334430]; propanal [PMID 26079696]; propofol [PMID 35238236]; silicon dioxide [PMID 23806026, 25895662].
SNHG7 is affected by sodium arsenite [PMID 34032870]; testosterone [PMID 33359661]; tungsten molecular entity [PMID 28666766]; tunicamycin [PMID 29453283]; valproic acid [PMID 23179753, 25979313, 28001369, 29154799].